Signed signalling graph, receptors to effectors. Organism: Homo sapiens.

- RASGRF1 activates (+) HRAS; MRAS; RRAS
- RRAS activates (+) RASSF5; PIK3R5; RAF1; RALGDS; PLCE1; RALBP1
- RALBP1 activates (+) Transport
- HTR7 activates (+) 3',5'-cyclic AMP; GNB5; calcium atom
- calcium atom activates (+) CALML6
- CALML6 (any of CALML6, CALML5, CALM1, CALM2, CALM3, CALML3) activates (+) RASGRF1
- GNB5 (any of GNB5, GNB1, GNB2, GNB3, GNG3, GNG4, GNG5, GNG7, GNG10, GNG11, GNGT1, GNGT2, GNG13, GNG2, GNG12, GNB4, GNG8) activates (+) RASGRF1
- 3',5'-cyclic AMP activates (+) PRKACA
- PRKACA (any of PRKACA, PRKACB, PRKACG) activates (+) RASGRF1
- RASGRF1 (any of RASGRF1, RASGRF2) activates (+) RRAS2 GTP
- RASA4B (any of RASA4B, RASA4, RASA3, RASA1, RASA2, RASAL3, RASAL1, SYNGAP1, RASAL2) activates (+) RRAS2 SHOC2
- RASA4B (any of RASA4B, RASA4, RASA3, RASA1, RASA2, RASAL3, RASAL1, SYNGAP1, RASAL2) inhibits (-) RRAS2 GTP
- NF1 activates (+) RRAS2 SHOC2
- NF1 inhibits (-) RRAS2 GTP
- RRAS2 SHOC2 (any of RRAS2, MRAS, HRAS, KRAS, NRAS, RRAS, SHOC2) activates (+) PIK3R5; TIAM1; RALGDS; RGL1; RGL2; PLCE1; RIN1; RAF1; MLLT4; RASSF5 RASSF1; RALBP1
- RRAS2 SHOC2 (any of RRAS2, MRAS, HRAS, KRAS, NRAS, RRAS, SHOC2) inhibits (-) BRAP; RAPGEF5
- SOS1 activates (+) HRAS; MRAS
- MRAS activates (+) RASSF5; PIK3R5; MLLT4; RAPGEF5
- CSF1 (any of CSF1, EFNA1, EFNA2, EFNA3, EFNA4, EFNA5, EGF, FGF1, FGF2, FGF3, FGF4, FGF5, FGF6, FGF7, FGF8, FGF9, FGF10, FGF11, FGF12, FGF13, FGF14, VEGFD, FGF20, FGF21, FGF22, ANGPT1, ANGPT2, HGF, IGF1, INS, KITLG, NGF, ANGPT4, PDGFA, PDGFB, PGF, PDGFC, VEGFA, VEGFB, VEGFC, PDGFD, FGF23, FGF18, FGF17, FGF16, FGF19) activates (+) CSF1R
- CSF1R (any of CSF1R, EGFR, EPHA2, FGFR1, FGFR3, FGFR2, FGFR4, FLT1, FLT4, IGF1R, INSR, KDR, KIT, MET, NGFR, PDGFRA, PDGFRB, TEK) activates (+) GRB2 SHC2
- GRB2 SHC2 (any of GRB2, SHC2, SHC4, SHC3, SHC1) activates (+) SOS1
- GRB2 GAB1 (any of GRB2, GAB1, GAB2) activates (+) SOS1
- GRB2 PTPN11 activates (+) SOS1
- SOS1 (any of SOS1, SOS2) activates (+) RRAS2 GTP
- RASGRP1 (any of RASGRP1, RASGRP2, RASGRP4, RASGRP3) activates (+) HRAS
- HRAS (any of HRAS, KRAS, NRAS) activates (+) BRAP; RASSF5; TIAM1; PIK3R5; MLLT4; RAF1; RALGDS; PLCE1; RIN1
- RIN1 activates (+) Endocytosis
- PLCE1 activates (+) Lipid degradation
- MLLT4 activates (+) Cell adhesion
- PIK3R5 (any of PIK3R5, PIK3CA, PIK3CB, PIK3CD, PIK3CG, PIK3R1, PIK3R2, PIK3R3) activates (+) Angiogenesis / Endocytosis / Chemotaxis / Stress response
- RASSF5 activates (+) Apoptosis
- BRAP activates (+) Ubl conjugation pathway
- ZAP70 activates (+) LAT
- LAT activates (+) PLCG1
- PLCG1 (any of PLCG1, PLCG2) activates (+) diglyceride
- diglyceride activates (+) RASGRP1
- RASGRP1 (any of RASGRP1, RASGRP2, RASGRP4, RASGRP3) activates (+) RRAS2 GTP
- RRAS2 GTP (any of RRAS2, MRAS, HRAS, KRAS, NRAS, RRAS) activates (+) PIK3R5; TIAM1; RALGDS; RGL1; RGL2; PLCE1; RIN1; RAF1; MLLT4; RASSF5 RASSF1; RALBP1
- RRAS2 GTP (any of RRAS2, MRAS, HRAS, KRAS, NRAS, RRAS) inhibits (-) BRAP; RAPGEF5
- RAPGEF5 activates (+) RAP1A
- RAP1A (any of RAP1A, RAP1B) activates (+) Neurogenesis
- BRAP inhibits (-) KSR2
- RALBP1 activates (+) ARF6
- ARF6 activates (+) RAC1
- RASSF5 RASSF1 activates (+) TIAM1; STK4 STK4
- STK4 STK4 activates (+) Apoptosis
- RAF1 activates (+) MAP2K1
- MAP2K1 (any of MAP2K1, MAP2K2) activates (+) MAPK1
- MAPK1 (any of MAPK1, MAPK3) activates (+) PLA2G4B; ELK1; ETS1
- ETS1 (any of ETS1, ETS2) activates (+) Transcription regulation
- ELK1 activates (+) Transcription regulation
- PLA2G4B (any of PLA2G4B, PLAAT3, PLA2G4E, PLA2G4F, PLA2G2D, PLA2G4D, PLA2G2E, PLA2G2C, PLA2G3, PLA1A, PLA2G1B, PLA2G2A, PLA2G4A, PLA2G5, PLA2G2F, PLA2G12A, PLA2G6, PLA2G10, PLA2G12B, PLA2G4C, JMJD7-PLA2G4B) activates (+) Lipid degradation / Lipid metabolism
- RIN1 activates (+) ABL1; RAB5A
- RAB5A (any of RAB5A, RAB5B, RAB5C) activates (+) Endocytosis / Protein transport
- ABL1 (any of ABL1, ABL2) activates (+) Endocytosis / Cell adhesion
- PLCE1 activates (+) diglyceride; 1D-myo-inositol 1,4,5-trisphosphate
- diglyceride activates (+) PRKCA
- PRKCA (any of PRKCA, PRKCB, PRKCG) activates (+) Apoptosis / Biological rhythms
- RGL2 activates (+) RALA
- RGL1 activates (+) RALA
- RALGDS activates (+) RALA
- RALA (any of RALA, RALB) activates (+) PLD1; MAPK8; RALBP1; EXOC2
- EXOC2 activates (+) TBK1
- TBK1 activates (+) REL
- REL activates (+) Transcription regulation
- RALBP1 activates (+) CDC42; RAC1
- RAC1 (any of RAC1, RAC2, RAC3) activates (+) Transcription regulation
- CDC42 activates (+) MAPK8
- MAPK8 (any of MAPK8, MAPK9, MAPK10) activates (+) Biological rhythms
- PLD1 (any of PLD1, PLD2) activates (+) Lipid degradation
- PIK3R5 (any of PIK3R5, PIK3CA, PIK3CB, PIK3CD, PIK3CG, PIK3R1, PIK3R2, PIK3R3) activates (+) 1-phosphatidyl-1D-myo-inositol 3,4,5-trisphosphate; RAC1
- 1-phosphatidyl-1D-myo-inositol 3,4,5-trisphosphate activates (+) AKT3; TIAM1
- TIAM1 activates (+) RAC1
- RAC1 (any of RAC1, RAC2, RAC3) activates (+) RHOA; PAK4
- PAK4 (any of PAK4, PAK1, PAK2, PAK3, PAK6, PAK5) activates (+) Apoptosis
- RHOA activates (+) Host-virus interaction
- AKT3 (any of AKT3, AKT1, AKT2) activates (+) CHUK
- AKT3 (any of AKT3, AKT1, AKT2) inhibits (-) BAD; FOXO4
- FOXO4 activates (+) FASLG
- FASLG activates (+) Apoptosis
- BAD inhibits (-) BCL2L1
- BCL2L1 activates (+) Endocytosis
- CHUK (any of CHUK, IKBKB, IKBKG) activates (+) NFKB1
- NFKB1 (any of NFKB1, RELA) activates (+) Apoptosis / Host-virus interaction

Genes (224): ABL1, ABL2, AFDN, AKT1, AKT2, AKT3, ANGPT1, ANGPT2, ANGPT4, ARF6, BAD, BCL2L1, BRAP, CALM1, CALM2, CALM3, CALML3, CALML5, CALML6, CDC42, CHUK, CSF1, CSF1R, EFNA1, EFNA2, EFNA3, EFNA4, EFNA5, EGF, EGFR, ELK1, EPHA2, ETS1, ETS2, EXOC2, FASLG, FGF1, FGF10, FGF11, FGF12, FGF13, FGF14, FGF16, FGF17, FGF18, FGF19, FGF2, FGF20, FGF21, FGF22, FGF23, FGF3, FGF4, FGF5, FGF6, FGF7, FGF8, FGF9, FGFR1, FGFR2, FGFR3, FGFR4, FLT1, FLT4, FOXO4, GAB1, GAB2, GNB1, GNB2, GNB3, GNB4, GNB5, GNG10, GNG11, GNG12, GNG13, GNG2, GNG3, GNG4, GNG5, GNG7, GNG8, GNGT1, GNGT2, GRB2, HGF, HRAS, HTR7, IGF1, IGF1R, IKBKB, IKBKG, INS, INSR, JMJD7-PLA2G4B, KDR, KIT, KITLG, KRAS, KSR1, KSR2, LAT, MAP2K1, MAP2K2, MAPK1, MAPK10, MAPK3, MAPK8, MAPK9, MET, MRAS, NF1, NFKB1, NGF, NGFR, NRAS, PAK1, PAK2, PAK3, PAK4, PAK5, PAK6, PDGFA, PDGFB, PDGFC, PDGFD, PDGFRA, PDGFRB, PGF, PIK3CA, PIK3CB, PIK3CD, PIK3CG, PIK3R1, PIK3R2, PIK3R3, PIK3R5, PLA1A, PLA2G10, PLA2G12A, PLA2G12B, PLA2G1B, PLA2G2A, PLA2G2C, PLA2G2D, PLA2G2E, PLA2G2F, PLA2G3, PLA2G4A, PLA2G4B, PLA2G4C, PLA2G4D, PLA2G4E, PLA2G4F, PLA2G5, PLA2G6, PLAAT3, PLCE1, PLCG1, PLCG2, PLD1, PLD2, PRKACA, PRKACB, PRKACG, PRKCA, PRKCB, PRKCG, PTPN11, RAB5A, RAB5B, RAB5C, RAC1, RAC2, RAC3, RAF1, RALA, RALB, RALBP1, RALGDS, RAP1A, RAP1B, RAPGEF5, RASA1, RASA2, RASA3, RASA4, RASA4B, RASAL1, RASAL2, RASAL3, RASGRF1, RASGRF2, RASGRP1, RASGRP2, RASGRP3, RASGRP4, RASSF1, RASSF5, REL, RELA, RGL1, RGL2, RHOA, RIN1, RRAS, RRAS2, SHC1, SHC2, SHC3, SHC4, SHOC2, SOS1, SOS2, STK4, SYNGAP1, TBK1, TEK, TIAM1, VEGFA, VEGFB, VEGFC, VEGFD, ZAP70

Pathway: Ras signaling pathway